Organism: Mus musculus
Source: CORUM 5.0

Subunits:
- Llgl1
- Pard6a
- Prkcz

Complex: mPar6c-Mlgl-aPKCz complex